lepirudin
Homo sapiens, Comparative Toxicogenomics Database, MeSH C083544

Interactions in context:
- lepirudin binds to and results in decreased activity of F2 protein (PMID 15080313, 18449412)
